Betaine biosynthesis via choline pathway in Amaranthus tricolor (Joseph's coat) (Amaranthus gangeticus)

Class: Amine and polyamine biosynthesis

Sub-pathway: betaine aldehyde from choline (monooxygenase route)
Step 1 of 1: Choline monooxygenase, chloroplastic, gene CMO, UniProt Q93XE1, EC 1.14.15.7
  choline + 2 reduced [2Fe-2S]-[ferredoxin] + O2 + 2 H(+) = betaine aldehyde hydrate + 2 oxidized [2Fe-2S]-[ferredoxin] + H2O [RHEA:17769]
  Cofactors: [2Fe-2S] cluster, Fe cation, Mg(2+)
  Location: Plastid, chloroplast stroma
